Relations of Homo sapiens LINC02523 in Comparative Toxicogenomics Database, through Pathway Commons

LINC02523 is affected by aflatoxin B1 [PMID 30157460].